Relations of Homo sapiens PPP2R5C in HumanCyc, through Pathway Commons
Pathway Commons derived these pairs by rule from the database's reactions. Any PMIDs belong to those reactions, and may not test the pair.

PPP2R5C catalyses a step that precedes the step catalysed by GALNT1 [PMID 7592619, 8690719]; GALNT10; GALNT11; GALNT12; GALNT13; GALNT14; GALNT15; GALNT16; GALNT17; GALNT18; GALNT2; GALNT3; GALNT4; GALNT5; GALNT6; GALNT7; GALNT8; GALNT9; GALNTL6; OGT [PMID 2137449]; SELENOO [PMID 30270044].
PPP2R5C is affected by glutathione disulfide(2-) [PMID 12054646].
PPP2R5C is in a complex with PPP2CA; PPP2R1A.